trans-but-2-enoyl-ACP (cpd16847) in ModelSEED biochemistry

Formed in:
- 3-hydroxybutanoyl-acp <=> H2O + trans-but-2-enoyl-ACP (rxn12927)
Consumed in:
- NADPH + H+ + trans-but-2-enoyl-ACP <=> NADP + Butyryl-ACP (rxn12921)